1,6-alpha-D-Mannosyloligosaccharide
KEGG glycan G10509
Also called: (Man)1 (*)2

Properties
- Composition: (Man)1 (*)2

Reactions
- beta-D-Mannosylphosphodecaprenol + 1,6-alpha-D-Mannosyloligosaccharide(n) <=> Decaprenol phosphate + 1,6-alpha-D-Mannosyloligosaccharide(n+1) (R06074, EC 2.4.1.199)
- 1,6-alpha-D-Mannosyloligosaccharide(n+1) + H2O <=> D-Mannose + G10542(n) (R06149, EC 3.2.1.137)

Comment
- Same as: C00464 C04276 C04772

Cross-references
- GlyTouCan: G55317BB
